Type: synthetic organic

Targets:
- EP3 receptor [Ptger3] (agonist, full agonist; pKi 7.0; mouse; PMID 9313928)
- FP receptor [Ptgfr] (agonist, full agonist; pKi 7.0; mouse; PMID 9313928)
- TP receptor [TBXA2R] (agonist, selective; pKd 8.9-9.3; human; PMID 1830308)
- TP receptor [Tbxa2r] (agonist, full agonist; pKi 9.3; mouse; PMID 9313928)

Ligand: I-BOP